Curated chemical-gene interactions, Comparative Toxicogenomics Database
Organism: Homo sapiens

Effects on cell and tissue processes:
- [Nifedipine co-treated with the compound co-treated with Adrenergic beta-Antagonists] results in decreased regulation of blood pressure, in Blood Vessels (PMID 3995532)

Compound: Adrenergic alpha-Antagonists (MeSH D000317)
